Plcd1: innate immunity interactions
Curated in InnateDB. Organism: Mus musculus.

Stat6 interacts with Plcd1 (physical association; Plcd1 dna). chromatin immunoprecipitation assay, T-helper 2 cell, spleen, PMID 20620946